A KEGG ortholog group

Functional classification
  KEGG Orthology (KO) > Brite Hierarchies > Protein families: signaling and cellular processes > Exosome
  KEGG Orthology (KO) > Brite Hierarchies > RNA family > Non-coding RNAs
  Exosome > Exosomal RNA > Exosomal RNA of saliva
  Non-coding RNAs > Other eukaryotic RNA > Micro RNA

This ortholog is microRNA 454.
KEGG ortholog K17136
Symbol: MIR454

Genes in model organisms
  Homo sapiens (human): MIR454

References
  Gandhi R et al. Circulating microRNAs as biomarkers for disease staging in multiple sclerosis. Ann Neurol 73:729-40 (2013) PMID:23494648
  Cao ZG et al. High expression of microRNA-454 is associated with poor prognosis in triple-negative breast cancer. Oncotarget 7:64900-64909 (2016) PMID:27588500
